Reaction class: C1b-C2b:C5a+*-*+C5a:C5a-C2c; C5a-C2c:*-*:C1b+C2b+O5a-C2b+C2b+O1a
KEGG reaction class RC02998 (atom-type changes at the reaction centre, the different atoms and the matched atoms)

[Substrate-product pairs]
Feruloyl-diketide-CoA / Demethoxycurcumin

[Reactions]
Feruloyl-diketide-CoA + p-Coumaroyl-CoA + H2O <=> Demethoxycurcumin + 2 CoA + CO2 (R08809)

[Pathways]
Stilbenoid, diarylheptanoid and gingerol biosynthesis (rn00945)
Biosynthesis of secondary metabolites (rn01110)

[Orthologs]
curcumin/demethoxycurcumin synthase [EC:2.3.1.217 2.3.1.219] (K17211)
